TANGO6 (transmembrane and coiled-coil domains 7)
Signalling relations curated in SPIKE. Organism: Homo sapiens.

Interacts with: PTP4A3 (IP) [PMID 17353931]